Reaction pattern (SMIRKS) and its reactant and product patterns
[H][#6;A;R1;!$([CR1]([H])([H])([#6;X4])[#6;X4]-[#7,#8]):3]([H:2])([#6;X4:5])[#6;X4:6]
[H:2][C;R1:3]([#6;X4:5])([#6;X4:6])[#8]

Rule secondary Aliphatic > secondary Alcohol: [H][#6;A;R1;!$([CR1]([H])([H])([#6;X4])[#6;X4]-[#7,#8]):3]([H:2])([#6;X4:5])[#6;X4:6]>>[H:2][C;R1:3]([#6;X4:5])([#6;X4:6])[#8]